References for The NhaD Na+:H+ Antiporter (NhaD) Family (TC 2.A.62)
============================================================

Barrero-Gil, J., A. Rodríguez-Navarro, and B. Benito. (2007). Cloning of the PpNHAD1 transporter of Physcomitrella patens, a chloroplast transporter highly conserved in photosynthetic eukaryotic organisms. J Exp Bot 58: 2839-2849.
Cui, Y., B. Cheng, Y. Meng, C. Li, H. Yin, P. Xu, and C. Yang. (2016). Expression and functional analysis of two NhaD type antiporters from the halotolerant and alkaliphilic Halomonas sp. Y2. Extremophiles 20: 631-639.
Kurz, M., A.N. Brünig, and E.A. Galinski. (2006). NhaD type sodium/proton-antiporter of Halomonas elongata: a salt stress response mechanism in marine habitats? Saline Systems 2: 10.
Liu, J., Y. Xue, Q. Wang, Y. Wei, T.H. Swartz, D.B. Hicks, M. Ito, Y. Ma, and T.A. Krulwich. (2005). The activity profile of the NhaD-type Na+(Li+)/H+ antiporter from the Soda Lake haloalkaliphile Alkalimonas amylolytica is adaptive for the extreme environment. J. Bacteriol. 187: 7589-7595.
Melo, A.M., N.A. Felix, J.N. Carita, L.M. Saraiva, and M. Teixeira. (2006). The Na+/H+ antiporter of the thermohalophilic bacterium Rhodothermus marinus. Biochem. Biophys. Res. Commun. 348: 1011-1017.
Nozaki, K., T. Kuroda, T. Mizushima, and T. Tsuchiya. (1998). A new Na+/H+ antiporter, NhaD, of Vibrio parahaemolyticus. Biochim. Biophys. Acta 1369: 213-220.
Ostroumov, E., J. Dzioba, P. Loewen, and P. Dibrov. (2002). Asp344 and Thr345 are critical for cation exchange mediated by NhaD, Na+/H+ antiporter of Vibrio cholerae. Biochim. Biophys. Acta 1564: 99-106.
Prakash, S., G. Cooper, S. Singhi, and M.H. Saier, Jr. (2003). The ion transporter superfamily. Biochim. Biophys. Acta 1618: 79-92.
Zhong, N.Q., L.B. Han, X.M. Wu, L.L. Wang, F. Wang, Y.H. Ma, and G.X. Xia. (2012). Ectopic expression of a bacterium NhaD-type Na+/H+ antiporter leads to increased tolerance to combined salt/alkali stresses. J Integr Plant Biol 54: 412-421.